Pathway figure: Schematic shows the regulation of CCK-BR on IA and the involvement of CCK-8/CCK-BR in pain sensitivity
Paper: Cholecystokinin type B receptor-mediated inhibition of A-type K+ channels enhances sensory neuronal excitability through the phosphatidylinositol 3-kinase and c-Src-dependent JNK pathway. Shumin Yu, et al. Cell Commun Signal. 2019;17:68. PMC6582535, F8
Possible Mus musculus genes, matched automatically to the figure's text: Src, Br, pc, pk

Caption: Schematic shows the regulation of CCK-BR on IA and the involvement of CCK-8/CCK-BR in pain sensitivity. CCK-8 stimulates the Go-protein coupled CCK-BR and thereafter releases the βγ subunits (Gβγ). The released Gβγ subsequently activates PI3K, which decreases the IA and induces neuronal hyperexcitability and pain hypersensitivity. PI3K catalyzes the conversion of PtdIns(4,5)P2 (PIP2) to PtdIns(3,4,5)P3 (PIP3), which serves as a second messenger that helps to activate Akt. However, neither PKA/PKC/Akt nor the direct binding of Gβγ with A-type channels contributes to the CCK-BR-mediated IAresponse. In mouse DRG neurons, PI3K signaling may activate Src, which then phosphorylates JNK to modulate IA. Whether the activated p-JNK would phosphorylates Kv channels encoding IA or in turn stimulated intermediate molecules still needs further examined
